Curated chemical-gene interactions, Comparative Toxicogenomics Database
Organism: Rattus norvegicus

Interactions in context:
- [asoxime chloride co-treated with the compound] inhibits the reaction [VX-agent results in decreased activity of ACHE protein] (PMID 22013137)
- [the compound co-treated with asoxime chloride] results in decreased susceptibility to [tabun results in decreased activity of ACHE protein] (PMID 20167212)
- the compound inhibits the reaction [Dichlorvos results in decreased activity of ACHE protein] (PMID 23220589)
- the compound inhibits the reaction [Paraoxon results in decreased activity of ACHE protein] (PMID 23220589)
- the compound inhibits the reaction [Sarin analog results in decreased activity of ACHE protein] (PMID 23123249)
- the compound inhibits the reaction [Sarin results in decreased activity of ACHE protein] (PMID 16025528)
- the compound inhibits the reaction [tabun results in decreased activity of ACHE protein] (PMID 16092078, 23220589)
- the compound inhibits the reaction [VX-agent analog results in decreased activity of ACHE protein] (PMID 23123249)
- the compound inhibits the reaction [VX-agent results in decreased activity of ACHE protein] (PMID 22013137)
- the compound results in decreased susceptibility to [tabun results in decreased activity of ACHE protein] (PMID 20167212)
- the compound inhibits the reaction [Dichlorvos results in decreased activity of PON1 protein] (PMID 29098328)

Effects on cell and tissue processes:
- [ezogabine co-treated with the compound] inhibits the reaction [Sarin results in increased aggressive behavior] (PMID 32209366)
- the compound inhibits the reaction [Dichlorvos results in increased lipid catabolic process], in Brain (PMID 29098328)
- [ezogabine co-treated with the compound] inhibits the reaction [Sarin results in increased positive regulation of locomotion involved in locomotory behavior] (PMID 32209366)
- the compound inhibits the reaction [Dichlorvos results in increased superoxide anion generation], in Brain (PMID 29098328)
- the compound inhibits the reaction [Dichlorvos results in decreased superoxide dismutase activity], in Plasma (PMID 29098328)
- [the compound co-treated with Atropine] inhibits the reaction [Sarin results in decreased visual perception], in Pupil (PMID 28903494)

Compound: Trimedoxime (MeSH D014289)
